Gene list: Periodic genes peaking at 20 to 29% of the cell cycle
Species: Saccharomyces cerevisiae S288C
Database: Cyclebase 3.0 (Santos et al. 2015, PMID:25378319)
Description: Peak time is given as a percentage of the cycle, counted from cell division.
Parent terms: is a Cell-cycle periodic genes (top 600 by Cyclebase rank)

Genes (93):
- ADK2 (adenylate kinase ADK2): (rank 528, peak 27%)
- ALG14 (N-acetylglucosaminyldiphosphodolichol N-acetylglucosaminyltransferase anchoring subunit ALG14): (rank 57, peak 20%)
- ASF2 (Asf2p): (rank 224, peak 23%)
- AXL2 (Axl2p): (rank 34, peak 23%)
- BBP1 (Bbp1p): (rank 439, peak 23%)
- BIM1 (microtubule-binding protein BIM1): (rank 480, peak 28%)
- BIO2 (biotin synthase): (rank 466, peak 21%)
- BUB1 (protein kinase BUB1): (rank 309, peak 29%)
- CDC21 (thymidylate synthase): (rank 60, peak 22%)
- CIM1 (mitochondrial HMG-box protein CIM1): (rank 140, peak 24%)
- CIN2 (GTPase-activating protein CIN2): (rank 529, peak 21%)
- CLN1 (cyclin CLN1): (rank 62, peak 23%)
- CLN2 (cyclin CLN2): (rank 25, peak 22%)
- CSH1 (mannosylinositol phosphorylceramide synthase catalytic subunit CSH1): (rank 337, peak 24%)
- CSI2 (Csi2p): (rank 16, peak 23%)
- CSM2 (Csm2p): (rank 352, peak 28%)
- CSM3 (Csm3p): (rank 197, peak 20%)
- CTF18 (Ctf18p): (rank 101, peak 22%)
- CWH41 (mannosyl-oligosaccharide glucosidase): (rank 206, peak 27%)
- DIG2 (Dig2p): (rank 537, peak 23%)
- DUN1 (serine/threonine protein kinase DUN1): (rank 166, peak 22%)
- DUO1 (Duo1p): (rank 564, peak 25%)
- EMA19 (Ema19p): (rank 370, peak 28%)
- ERP5 (Erp5p): (rank 299, peak 22%)
- EUG1 (protein disulfide isomerase EUG1): (rank 384, peak 26%)
- FRD1 (fumarate reductase): (rank 307, peak 25%)
- GAS2 (1,3-beta-glucanosyltransferase): (rank 510, peak 29%)
- GIN4 (protein kinase GIN4): (rank 90, peak 20%)
- GRX6 (glutathione-disulfide reductase GRX6): (rank 487, peak 20%)
- GWT1 (glucosaminyl-phosphotidylinositol O-acyltransferase): (rank 467, peak 26%)
- HCM1 (Hcm1p): (rank 185, peak 23%)
- HEM15 (ferrochelatase HEM15): (rank 204, peak 23%)
- HIF1 (Hif1p): (rank 84, peak 23%)
- HSL1 (protein kinase HSL1): (rank 65, peak 26%)
- HXK2 (hexokinase 2): (rank 561, peak 26%)
- IPL1 (aurora kinase): (rank 476, peak 25%)
- KCH1 (Kch1p): (rank 462, peak 23%)
- MCD1 (kleisin alpha): (rank 22, peak 20%)
- MCD4 (mannose-ethanolamine phosphotransferase MCD4): (rank 151, peak 24%)
- MIF2 (Mif2p): (rank 442, peak 22%)
- MNN1 (alpha-1,3-mannosyltransferase MNN1): (rank 15, peak 28%)
- MNN2 (alpha-1,2-mannosyltransferase MNN2): (rank 468, peak 29%)
- MPS3 (Mps3p): (rank 189, peak 22%)
- OGG1 (8-oxoguanine glycosylase OGG1): (rank 178, peak 21%)
- OPY2 (Opy2p): (rank 477, peak 27%)
- PBI2 (Pbi2p): (rank 434, peak 20%)
- PCD1 (8-oxo-dGTP diphosphatase): (rank 461, peak 21%)
- PCL1 (Pcl1p): (rank 130, peak 22%)
- PDS5 (sister chromatid cohesion factor PDS5): (rank 145, peak 21%)
- PIF1 (DNA helicase PIF1): (rank 255, peak 24%)
- PLM2 (Plm2p): (rank 285, peak 26%)
- PMT3 (dolichyl-phosphate-mannose-protein mannosyltransferase PMT3): (rank 248, peak 26%)
- PMT5 (putative dolichyl-phosphate-mannose-protein mannosyltransferase PMT5): (rank 203, peak 27%)
- POL2 (DNA polymerase epsilon catalytic subunit): (rank 121, peak 20%)
- POL30 (proliferating cell nuclear antigen): (rank 21, peak 20%)
- PRY2 (sterol-binding protein): (rank 31, peak 24%)
- RAD51 (recombinase RAD51): (rank 43, peak 21%)
- RAD54 (DNA-dependent ATPase RAD54): (rank 499, peak 20%)
- RFA2 (Rfa2p): (rank 69, peak 21%)
- RFA3 (Rfa3p): (rank 115, peak 29%)
- RIF1 (DNA-binding protein RIF1): (rank 402, peak 21%)
- RKM1 (protein-lysine N-methyltransferase): (rank 144, peak 23%)
- RNH201 (ribonuclease H2 catalytic subunit RNH201): (rank 286, peak 21%)
- RNR3 (ribonucleotide-diphosphate reductase subunit RNR3): (rank 208, peak 23%)
- RTT107 (Rtt107p): (rank 190, peak 22%)
- SHO1 (osmosensor SHO1): (rank 257, peak 29%)
- SLK19 (Slk19p): (rank 154, peak 26%)
- SMC6 (DNA repair protein SMC6): (rank 158, peak 24%)
- SPC29 (Spc29p): (rank 188, peak 25%)
- SPC42 (Spc42p): (rank 230, peak 20%)
- SUR2 (sphingosine hydroxylase): (rank 179, peak 29%)
- SVS1 (Svs1p): (rank 24, peak 27%)
- SWE1 (tyrosine protein kinase SWE1): (rank 79, peak 25%)
- TOP3 (DNA topoisomerase 3): (rank 425, peak 22%)
- TOS4 (Tos4p): (rank 28, peak 22%)
- TOS6 (Tos6p): (rank 35, peak 29%)
- TOS7 (Tos7p): (rank 137, peak 20%)
- TPH3 (Tph3p): (rank 533, peak 20%)
- TRR1 (thioredoxin-disulfide reductase TRR1): (rank 522, peak 22%)
- UNG1 (uracil-DNA glycosylase): (rank 417, peak 25%)
- URH1 (trifunctional uridine nucleosidase/nicotinamide riboside hydrolase/nicotinic acid riboside hydrolase): (rank 194, peak 23%)
- VAC14 (Vac14p): (rank 581, peak 21%)
- YBR089W: (rank 135, peak 20%)
- YDL211C (uncharacterized protein): (rank 397, peak 24%)
- YGR153W (uncharacterized protein): (rank 450, peak 20%)
- YHR214W (uncharacterized protein): (rank 202, peak 24%)
- YIF1 (protein transporter YIF1): (rank 332, peak 24%)
- YIL141W: (rank 183, peak 23%)
- YKL066W: (rank 375, peak 27%)
- YLR326W (uncharacterized protein): (rank 217, peak 29%)
- YNK1 (nucleoside diphosphate kinase): (rank 155, peak 25%)
- YNL165W (uncharacterized protein): (rank 430, peak 22%)
- YPR076W: (rank 544, peak 25%)
